RHEA:55004: monocyclic monoterpene ketone monooxygenase

Enzyme classification: EC 1.14.13.105, monocyclic monoterpene ketone monooxygenase
Equation: 1-hydroxylimonen-2-one + NADPH + O2 = 3-isopropenyl-6-oxoheptanoate + NADP(+) + H2O
Left side:
- 1-hydroxylimonen-2-one: CHEBI:50246; formula C10H16O2, charge 0; SMILES C=C(C)C1CCC(C)(O)C(=O)C1
- NADPH [NADPH(4−)]: CHEBI:57783; formula C21H26N7O17P3, charge -4; SMILES NC(=O)C1=CN([C@@H]2O[C@H](COP(=O)([O-])OP(=O)([O-])OC[C@H]3O[C@@H](n4cnc5c(N)ncnc54)[C@H](OP(=O)([O-])[O-])[C@@H]3O)[C@@H](O)[C@H]2O)C=CC1
- O2 [dioxygen]: CHEBI:15379; formula O2, charge 0; SMILES O=O
Right side:
- 3-isopropenyl-6-oxoheptanoate: CHEBI:64234; formula C10H15O3, charge -1; SMILES C=C(C)C(CCC(C)=O)CC(=O)[O-]
- NADP(+) [NADP(3−)]: CHEBI:58349; formula C21H25N7O17P3, charge -3; SMILES NC(=O)c1ccc[n+]([C@@H]2O[C@H](COP(=O)([O-])OP(=O)([O-])OC[C@H]3O[C@@H](n4cnc5c(N)ncnc54)[C@H](OP(=O)([O-])[O-])[C@@H]3O)[C@@H](O)[C@H]2O)c1
- H2O [water]: CHEBI:15377; formula H2O, charge 0; SMILES O
Reaction SMILES (left to right): C=C(C)C1CCC(C)(O)C(=O)C1.NC(=O)C1=CN([C@@H]2O[C@H](COP(=O)([O-])OP(=O)([O-])OC[C@H]3O[C@@H](N4C=NC5=C4N=CN=C5N)[C@H](OP(=O)([O-])[O-])[C@@H]3O)[C@@H](O)[C@H]2O)C=CC1.O=O>>C=C(C)C(CCC(C)=O)CC(=O)[O-].NC(=O)C1=CC=C[N+]([C@@H]2O[C@H](COP(=O)([O-])OP(=O)([O-])OC[C@H]3O[C@@H](N4C=NC5=C4N=CN=C5N)[C@H](OP(=O)([O-])[O-])[C@@H]3O)[C@@H](O)[C@H]2O)=C1.[H]O[H]
Status: approved, chemically balanced.
Cross-references: MetaCyc RXN-15253
Comment: Multi-step reaction: RHEA:52832 and RHEA:32599
General form of 2 reaction(s):
- (1R,4S)-1-hydroxylimonen-2-one + NADPH + O2 = (3S)-3-isopropenyl-6-oxoheptanoate + NADP(+) + H2O (RHEA:55008)
- (1S,4R)-1-hydroxylimonen-2-one + NADPH + O2 = (3R)-3-isopropenyl-6-oxoheptanoate + NADP(+) + H2O (RHEA:55012)

Enzymes curated in Swiss-Prot (1 proteins, 1 organisms):
- Rhodococcus erythropolis (Arthrobacter picolinophilus): Monocyclic monoterpene ketone monooxygenase (P82679; physiological direction left-to-right; experimental; PMID:10769172)

Literature: PMID:10769172, PMID:10224006
